D-fructose-1-phosphate (cpd00802) in ModelSEED biochemistry

formula C6H11O9P, charge -2, mass 259.0; SMILES O=P([O-])([O-])OCC1(O)O[C@H](CO)[C@@H](O)[C@@H]1O; InChIKey RHKKZBWRNHGJEZ-VRPWFDPXSA-L

Synonyms: 1-O-phosphonato-D-fructofuranose; 1-O-phosphonato-beta-D-fructofuranose; D-Fructose 1-phosphate; D-Fructose1-phosphate; D-fructofuranose 1-phosphate; D-fructofuranose-1-phosphate; D-fructose 1-phosphate; Fructose 1-phosphate

KEGG C01094, C02976; MetaCyc D-fructofuranose-1-phosphate, D-fructose-1-phosphate, FRU1P; ChEBI 138881, 58674; BiGG f1p

Formed in:
- ATP + D-Fructose <=> ADP + H+ + D-fructose-1-phosphate (rxn00627, EC 2.7.1.3)
- H2O + D-fructose-1,6-bisphosphate => Phosphate + D-fructose-1-phosphate (rxn01491, EC 3.1.3.68)
- Phosphoenolpyruvate [inside] + D-Fructose [outside] => Pyruvate [inside] + D-fructose-1-phosphate [inside] (rxn05560)
- D-Fructose + Protein N-pros-phosphohistidine <=> D-fructose-1-phosphate + Protein histidine (rxn06348, EC 2.7.1.69)
- D-Fructose [inside] + FruA-EIIBC-phosphate [outside] <=> D-fructose-1-phosphate [outside] + FruA-EIIBC [outside] (rxn11097)
- D-Fructose + Acyl phosphate <=> Carboxylic acid + D-fructose-1-phosphate (rxn11916, EC 2.7.1.61)
- H+ + D-Fructose + Protein-3-phospho-L-histidines <=> D-fructose-1-phosphate + Protein-Histidines (rxn19734, EC 2.7.1.69)
- ATP + beta-D-Fructose <=> ADP + H+ + D-fructose-1-phosphate (rxn19991, EC 2.7.1.3)
- Phosphoenolpyruvate [inside] + beta-D-Fructose [outside] => Pyruvate [inside] + D-fructose-1-phosphate [inside] (rxn37577)
- H+ [inside] + D-Fructose [outside] + PTSH-PHOSPHORYLATED [inside] <=> D-fructose-1-phosphate [inside] + Protein-Histidines [inside] (rxn43567)
- H+ [inside] + PTSH-PHOSPHORYLATED [inside] + beta-D-Fructose [outside] <=> D-fructose-1-phosphate [inside] + Protein-Histidines [inside] (rxn46676)
- D-Fructose [outside] + N(pros)-phospho-L-histidyl-[protein] [inside] <=> D-fructose-1-phosphate [inside] + L-histidyl-[protein] [inside] (rxn52776)
Consumed in:
- ATP + D-fructose-1-phosphate <=> ADP + H+ + D-fructose-1,6-bisphosphate (rxn01492, EC 2.7.1.56)
- D-fructose-1-phosphate <=> Glycerone-phosphate + D-Glyceraldehyde (rxn01870, EC 4.1.2.13)
- H2O + D-fructose-1-phosphate => Phosphate + D-Fructose (rxn12188, EC 3.1.3.-, 3.1.3.68)
- 2-Oxopropanal + D-fructose-1-phosphate <=> D-Glyceraldehyde + 6-deoxy-5-ketofructose 1-phosphate (rxn23417, EC 2.2.1.-, 2.2.1.11)
- D-fructose-1-phosphate + PC00061 <=> CPLX-127 (rxn28126)
- ATP + D-fructose-1-phosphate <=> ADP + H+ + beta-D-Fructose 1,6-bisphosphate (rxn33698, EC 2.7.1.56)
- H2O + D-fructose-1-phosphate <=> Phosphate + beta-D-Fructose (rxn37439, EC 3.1.3.-)